# (S)-lactate:oxygen 2-oxidoreductase (decarboxylating)
KEGG reaction R00319

Equation:
(S)-Lactate + Oxygen <=> Acetate + CO2 + H2O

Compounds:
- H2O (C00001, H2O)
- Oxygen (C00007, O2)
- CO2 (C00011, CO2)
- Acetate (C00033, C2H4O2)
- (S)-Lactate (C00186, C3H6O3)

Substrate-product pairs:
- Acetate / (S)-Lactate (RC01312)

Pathways:
- Pyruvate metabolism (map00620)
- Metabolic pathways (map01100)

Enzymes:
- lactate 2-monooxygenase (EC 1.13.12.4)

Orthologs:
- lactate 2-monooxygenase (K00467)

Cross-references:
- RHEA: 16516
